Type: synthetic organic

Targets:
Endothelin-converting enzyme 1 [ECE1] (inhibitor, inhibition; pIC50 5.8; human; PMID 22480515)
Neutral endopeptidase [MME] (inhibitor, inhibition; pIC50 8.4; human; PMID 22480516)

Ligand: KC-12615